Organism: Methanococcus vannielii

Member: (4-{4-[2-(gamma-L-glutamylamino)ethyl]phenoxymethyl}furan-2-yl)methanamine synthase, gene mfnF, UniProt Q50834, EC 2.5.1.131
  gamma-L-glutamyltyramine + [5-(aminomethyl)furan-3-yl]methyl diphosphate = (4-{4-[2-(gamma-L-glutamylamino)ethyl]phenoxymethyl}furan-2-yl)methanamine + diphosphate [RHEA:47840]
  Evidence for the pathway: by similarity

Pathway: methanofuran biosynthesis (cofactor biosynthesis) in Methanococcus vannielii.
